Regulon: PdxR3 regulon
Organism: Rhodococcus sp. RHA1
Source: RegPrecise 3
Regulator type: Transcription factor
Size: 3 genes in 3 operons
Method: comparative genomics reconstruction; positions are relative to the first gene's start codon
Biological process: Pyridoxine/pyridoxal homeostasis
Regulator family: GntR/MocR
Regulator locus tag: RHA1_ro05556, RHA1_ro06371
Regulog: PdxR3 - Nocardiaceae

Regulated operons:
Operon COG2364
  Sites: ACGCCGGTTTCACCGAGGTGGCTC at -78 (score 3.7); GGTCCAGTGCCTGCGTGGTGGCTA at -6 (score 3.9)
  COG2364 (RHA1_ro06449): Predicted membrane protein
Operon pdxR3
  Sites: AGGCCAGTGCGGATCTTCTGGACT at -236 (score 3.8); TAGCCAAGAGGTTGATACTGGACT at -26 (score 3.9)
  pdxR3 (RHA1_ro05556): Transcriptional regulator, GntR/MocR family
Operon pdxR3
  Site: CAGTCCTCTGTGGAAAAGTGGCCT at -26 (score 3.5)
  pdxR3 (RHA1_ro06371): Transcriptional regulator, GntR/MocR family
